N(6)-(dimethylallyl)adenosine 5'-phosphate + NADPH + O2 + H(+) = 9-ribosyl-trans-zeatin 5'-phosphate + NADP(+) + H2O
Rhea reaction RHEA:47812

Left side:
- N(6)-(dimethylallyl)adenosine 5'-phosphate [N6-(dimethylallyl)adenosine 5'-phosphate(2−)]: CHEBI:57526; formula C15H20N5O7P, charge -2; SMILES CC(C)=CCNc1ncnc2c1ncn2[C@@H]1O[C@H](COP(=O)([O-])[O-])[C@@H](O)[C@H]1O
- NADPH [NADPH(4−)]: CHEBI:57783; formula C21H26N7O17P3, charge -4; SMILES NC(=O)C1=CN([C@@H]2O[C@H](COP(=O)([O-])OP(=O)([O-])OC[C@H]3O[C@@H](n4cnc5c(N)ncnc54)[C@H](OP(=O)([O-])[O-])[C@@H]3O)[C@@H](O)[C@H]2O)C=CC1
- O2 [dioxygen]: CHEBI:15379; formula O2, charge 0; SMILES O=O
- H(+) [hydron]: CHEBI:15378; formula H, charge 1; SMILES [H+]
Right side:
- 9-ribosyl-trans-zeatin 5'-phosphate [9-ribosyl-trans-zeatin 5'-phosphate(2−)]: CHEBI:87947; formula C15H20N5O8P, charge -2; SMILES C/C(=C\CNc1ncnc2c1ncn2[C@@H]1O[C@H](COP(=O)([O-])[O-])[C@@H](O)[C@H]1O)CO
- NADP(+) [NADP(3−)]: CHEBI:58349; formula C21H25N7O17P3, charge -3; SMILES NC(=O)c1ccc[n+]([C@@H]2O[C@H](COP(=O)([O-])OP(=O)([O-])OC[C@H]3O[C@@H](n4cnc5c(N)ncnc54)[C@H](OP(=O)([O-])[O-])[C@@H]3O)[C@@H](O)[C@H]2O)c1
- H2O [water]: CHEBI:15377; formula H2O, charge 0; SMILES O
Reaction SMILES (left to right): CC(C)=CCNC1=NC=NC2=C1N=CN2[C@@H]1O[C@H](COP(=O)([O-])[O-])[C@@H](O)[C@H]1O.NC(=O)C1=CN([C@@H]2O[C@H](COP(=O)([O-])OP(=O)([O-])OC[C@H]3O[C@@H](N4C=NC5=C4N=CN=C5N)[C@H](OP(=O)([O-])[O-])[C@@H]3O)[C@@H](O)[C@H]2O)C=CC1.O=O.[H+]>>C/C(=C\CNC1=C2N=CN([C@@H]3O[C@H](COP(=O)([O-])[O-])[C@@H](O)[C@H]3O)C2=NC=N1)CO.NC(=O)C1=CC=C[N+]([C@@H]2O[C@H](COP(=O)([O-])OP(=O)([O-])OC[C@H]3O[C@@H](N4C=NC5=C4N=CN=C5N)[C@H](OP(=O)([O-])[O-])[C@@H]3O)[C@@H](O)[C@H]2O)=C1.[H]O[H]
Status: approved, chemically balanced.
Cross-references: MetaCyc RXN-4308

Enzymes curated in Swiss-Prot (2 proteins, 1 organisms):
- Arabidopsis thaliana (Mouse-ear cress): CYP735A1, Cytokinin hydroxylase (Q9FF18); CYP735A2, Cytokinin hydroxylase (Q9ZW95)

Literature: PMID:15280363
